Ortholog: uncharacterized protein
KEGG ortholog K09706
